Curated chemical-gene interactions, Comparative Toxicogenomics Database
Organism: Homo sapiens

The compound affects the activity of protein:
- ACE2 (PMID 21859683)

Compound: resorcinolnaphthalein (MeSH C000627899)
